NDP-4-keto-2,6-dideoxyhexose 3-C-methyltransferase
KEGG ortholog K13317
Symbol: eryBIII, tylCIII, tylC3
EC: 2.1.1.-

Reactions catalysed:
  S-Adenosyl-L-methionine + dTDP-4-oxo-2,6-dideoxy-D-allose <=> S-Adenosyl-L-homocysteine + dTDP-3-methyl-4-oxo-2,6-dideoxy-D-glucose (R08933)
  dTDP-4-oxo-2,6-dideoxy-L-mannose + S-Adenosyl-L-methionine <=> dTDP-3-methyl-4-oxo-2,6-dideoxy-L-glucose + S-Adenosyl-L-homocysteine + H+ (R06435)

Pathways:
  Polyketide sugar unit biosynthesis (map00523)
  Metabolic pathways (map01100)
  Biosynthesis of secondary metabolites (map01110)
  Biosynthesis of nucleotide sugars (map01250)

Modules:
  dTDP-L-mycarose biosynthesis (M00798)

References:
  Bate N et al. The mycarose-biosynthetic genes of Streptomyces fradiae, producer of tylosin. Microbiology 146 ( Pt 1):139-46 (2000) doi:10.1099/00221287-146-1-139
  Takahashi H et al. Biosynthesis of TDP-l-mycarose: the specificity of a single enzyme governs the outcome of the pathway. J Am Chem Soc 127:9340-1 (2005) doi:10.1021/ja051409x
